Organism: Homo sapiens

Regulation collected from pathway and interaction resources:
1. BIRC6+RPS27A complex activates [this gene product] [SIGNOR; PMID 34199813]
2. BIRC6+UBA52 complex activates [this gene product] [SIGNOR; PMID 34199813]
3. BIRC6+UBB complex activates [this gene product] [SIGNOR; PMID 34199813]
4. BIRC6+UBC complex activates [this gene product] [SIGNOR; PMID 34199813]
5. RPS27A+UBE2A complex activates [this gene product] [SIGNOR; PMID 34199813]
6. RPS27A+UBE2B complex activates [this gene product] [SIGNOR; PMID 34199813]
7. RPS27A+UBE2C complex activates [this gene product] [SIGNOR; PMID 34199813]
8. RPS27A+UBE2D1 complex activates [this gene product] [SIGNOR; PMID 34199813]
9. RPS27A+UBE2D2 complex activates [this gene product] [SIGNOR; PMID 34199813]
10. RPS27A+UBE2D3 complex activates [this gene product] [SIGNOR; PMID 34199813]
11. RPS27A+UBE2D4 complex activates [this gene product] [SIGNOR; PMID 34199813]
12. RPS27A+UBE2E1 complex activates [this gene product] [SIGNOR; PMID 34199813]
13. RPS27A+UBE2E2 complex activates [this gene product] [SIGNOR; PMID 34199813]
14. RPS27A+UBE2E3 complex activates [this gene product] [SIGNOR; PMID 34199813]
15. RPS27A+UBE2G1 complex activates [this gene product] [SIGNOR; PMID 34199813]
16. RPS27A+UBE2G2 complex activates [this gene product] [SIGNOR; PMID 34199813]
17. RPS27A+UBE2H complex activates [this gene product] [SIGNOR; PMID 34199813]
18. RPS27A+UBE2I complex activates [this gene product] [SIGNOR; PMID 34199813]
19. RPS27A+UBE2J1 complex activates [this gene product] [SIGNOR; PMID 34199813]
20. RPS27A+UBE2J2 complex activates [this gene product] [SIGNOR; PMID 34199813]
21. RPS27A+UBE2K complex activates [this gene product] [SIGNOR; PMID 34199813]
22. RPS27A+UBE2L3 complex activates [this gene product] [SIGNOR; PMID 34199813]
23. RPS27A+UBE2L5 complex activates [this gene product] [SIGNOR; PMID 34199813]
24. RPS27A+UBE2L6 complex activates [this gene product] [SIGNOR; PMID 34199813]
25. RPS27A+UBE2M complex activates [this gene product] [SIGNOR; PMID 34199813]
26. RPS27A+UBE2N complex activates [this gene product] [SIGNOR; PMID 34199813]
27. RPS27A+UBE2NL complex activates [this gene product] [SIGNOR; PMID 34199813]
28. RPS27A+UBE2Q1 complex activates [this gene product] [SIGNOR; PMID 34199813]
29. RPS27A+UBE2Q2 complex activates [this gene product] [SIGNOR; PMID 34199813]
30. RPS27A+UBE2R2 complex activates [this gene product] [SIGNOR; PMID 34199813]
31. RPS27A+UBE2S complex activates [this gene product] [SIGNOR; PMID 34199813]
32. RPS27A+UBE2T complex activates [this gene product] [SIGNOR; PMID 34199813]
33. RPS27A+UBE2U complex activates [this gene product] [SIGNOR; PMID 34199813]
34. RPS27A+UBE2V1 complex activates [this gene product] [SIGNOR; PMID 34199813]
35. RPS27A+UBE2V2 complex activates [this gene product] [SIGNOR; PMID 34199813]
36. RPS27A+UBE2W complex activates [this gene product] [SIGNOR; PMID 34199813]
37. RPS27A+UBE2Z complex activates [this gene product] [SIGNOR; PMID 34199813]
38. UBA52+UBE2A complex activates [this gene product] [SIGNOR; PMID 34199813]
39. UBA52+UBE2B complex activates [this gene product] [SIGNOR; PMID 34199813]
40. UBA52+UBE2C complex activates [this gene product] [SIGNOR; PMID 34199813]
41. UBA52+UBE2D1 complex activates [this gene product] [SIGNOR; PMID 34199813]
42. UBA52+UBE2D2 complex activates [this gene product] [SIGNOR; PMID 34199813]
43. UBA52+UBE2D3 complex activates [this gene product] [SIGNOR; PMID 34199813]
44. UBA52+UBE2D4 complex activates [this gene product] [SIGNOR; PMID 34199813]
45. UBA52+UBE2E1 complex activates [this gene product] [SIGNOR; PMID 34199813]
46. UBA52+UBE2E2 complex activates [this gene product] [SIGNOR; PMID 34199813]
47. UBA52+UBE2E3 complex activates [this gene product] [SIGNOR; PMID 34199813]
48. UBA52+UBE2G1 complex activates [this gene product] [SIGNOR; PMID 34199813]
49. UBA52+UBE2G2 complex activates [this gene product] [SIGNOR; PMID 34199813]
50. UBA52+UBE2H complex activates [this gene product] [SIGNOR; PMID 34199813]
51. UBA52+UBE2I complex activates [this gene product] [SIGNOR; PMID 34199813]
52. UBA52+UBE2J1 complex activates [this gene product] [SIGNOR; PMID 34199813]
53. UBA52+UBE2J2 complex activates [this gene product] [SIGNOR; PMID 34199813]
54. UBA52+UBE2K complex activates [this gene product] [SIGNOR; PMID 34199813]
55. UBA52+UBE2L3 complex activates [this gene product] [SIGNOR; PMID 34199813]
56. UBA52+UBE2L5 complex activates [this gene product] [SIGNOR; PMID 34199813]
57. UBA52+UBE2L6 complex activates [this gene product] [SIGNOR; PMID 34199813]
58. UBA52+UBE2M complex activates [this gene product] [SIGNOR; PMID 34199813]
59. UBA52+UBE2N complex activates [this gene product] [SIGNOR; PMID 34199813]
60. UBA52+UBE2NL complex activates [this gene product] [SIGNOR; PMID 34199813]
61. UBA52+UBE2Q1 complex activates [this gene product] [SIGNOR; PMID 34199813]
62. UBA52+UBE2Q2 complex activates [this gene product] [SIGNOR; PMID 34199813]
63. UBA52+UBE2R2 complex activates [this gene product] [SIGNOR; PMID 34199813]
64. UBA52+UBE2S complex activates [this gene product] [SIGNOR; PMID 34199813]
65. UBA52+UBE2T complex activates [this gene product] [SIGNOR; PMID 34199813]
66. UBA52+UBE2U complex activates [this gene product] [SIGNOR; PMID 34199813]
67. UBA52+UBE2V1 complex activates [this gene product] [SIGNOR; PMID 34199813]
68. UBA52+UBE2V2 complex activates [this gene product] [SIGNOR; PMID 34199813]
69. UBA52+UBE2W complex activates [this gene product] [SIGNOR; PMID 34199813]
70. UBA52+UBE2Z complex activates [this gene product] [SIGNOR; PMID 34199813]
71. UBB+UBE2A complex activates [this gene product] [SIGNOR; PMID 34199813]
72. UBB+UBE2B complex activates [this gene product] [SIGNOR; PMID 34199813]
73. UBB+UBE2C complex activates [this gene product] [SIGNOR; PMID 34199813]
74. UBB+UBE2D1 complex activates [this gene product] [SIGNOR; PMID 34199813]
75. UBB+UBE2D2 complex activates [this gene product] [SIGNOR; PMID 34199813]
76. UBB+UBE2D3 complex activates [this gene product] [SIGNOR; PMID 34199813]
77. UBB+UBE2D4 complex activates [this gene product] [SIGNOR; PMID 34199813]
78. UBB+UBE2E1 complex activates [this gene product] [SIGNOR; PMID 34199813]
79. UBB+UBE2E2 complex activates [this gene product] [SIGNOR; PMID 34199813]
80. UBB+UBE2E3 complex activates [this gene product] [SIGNOR; PMID 34199813]
81. UBB+UBE2G1 complex activates [this gene product] [SIGNOR; PMID 34199813]
82. UBB+UBE2G2 complex activates [this gene product] [SIGNOR; PMID 34199813]
83. UBB+UBE2H complex activates [this gene product] [SIGNOR; PMID 34199813]
84. UBB+UBE2I complex activates [this gene product] [SIGNOR; PMID 34199813]
85. UBB+UBE2J1 complex activates [this gene product] [SIGNOR; PMID 34199813]
86. UBB+UBE2J2 complex activates [this gene product] [SIGNOR; PMID 34199813]
87. UBB+UBE2K complex activates [this gene product] [SIGNOR; PMID 34199813]
88. UBB+UBE2L3 complex activates [this gene product] [SIGNOR; PMID 34199813]
89. UBB+UBE2L5 complex activates [this gene product] [SIGNOR; PMID 34199813]
90. UBB+UBE2L6 complex activates [this gene product] [SIGNOR; PMID 34199813]
91. UBB+UBE2M complex activates [this gene product] [SIGNOR; PMID 34199813]
92. UBB+UBE2N complex activates [this gene product] [SIGNOR; PMID 34199813]
93. UBB+UBE2NL complex activates [this gene product] [SIGNOR; PMID 34199813]
94. UBB+UBE2Q1 complex activates [this gene product] [SIGNOR; PMID 34199813]
95. UBB+UBE2Q2 complex activates [this gene product] [SIGNOR; PMID 34199813]
96. UBB+UBE2R2 complex activates [this gene product] [SIGNOR; PMID 34199813]
97. UBB+UBE2S complex activates [this gene product] [SIGNOR; PMID 34199813]
98. UBB+UBE2T complex activates [this gene product] [SIGNOR; PMID 34199813]
99. UBB+UBE2U complex activates [this gene product] [SIGNOR; PMID 34199813]
100. UBB+UBE2V1 complex activates [this gene product] [SIGNOR; PMID 34199813]
101. UBB+UBE2V2 complex activates [this gene product] [SIGNOR; PMID 34199813]
102. UBB+UBE2W complex activates [this gene product] [SIGNOR; PMID 34199813]
103. UBB+UBE2Z complex activates [this gene product] [SIGNOR; PMID 34199813]
104. UBC+UBE2A complex activates [this gene product] [SIGNOR; PMID 34199813]
105. UBC+UBE2B complex activates [this gene product] [SIGNOR; PMID 34199813]
106. UBC+UBE2C complex activates [this gene product] [SIGNOR; PMID 34199813]
107. UBC+UBE2D1 complex activates [this gene product] [SIGNOR; PMID 34199813]
108. UBC+UBE2D2 complex activates [this gene product] [SIGNOR; PMID 34199813]
109. UBC+UBE2D3 complex activates [this gene product] [SIGNOR; PMID 34199813]
110. UBC+UBE2D4 complex activates [this gene product] [SIGNOR; PMID 34199813]
111. UBC+UBE2E1 complex activates [this gene product] [SIGNOR; PMID 34199813]
112. UBC+UBE2E2 complex activates [this gene product] [SIGNOR; PMID 34199813]
113. UBC+UBE2E3 complex activates [this gene product] [SIGNOR; PMID 34199813]
114. UBC+UBE2G1 complex activates [this gene product] [SIGNOR; PMID 34199813]
115. UBC+UBE2G2 complex activates [this gene product] [SIGNOR; PMID 34199813]
116. UBC+UBE2H complex activates [this gene product] [SIGNOR; PMID 34199813]
117. UBC+UBE2I complex activates [this gene product] [SIGNOR; PMID 34199813]
118. UBC+UBE2J1 complex activates [this gene product] [SIGNOR; PMID 34199813]
119. UBC+UBE2J2 complex activates [this gene product] [SIGNOR; PMID 34199813]
120. UBC+UBE2K complex activates [this gene product] [SIGNOR; PMID 34199813]
121. UBC+UBE2L3 complex activates [this gene product] [SIGNOR; PMID 34199813]
122. UBC+UBE2L5 complex activates [this gene product] [SIGNOR; PMID 34199813]
123. UBC+UBE2L6 complex activates [this gene product] [SIGNOR; PMID 34199813]
124. UBC+UBE2M complex activates [this gene product] [SIGNOR; PMID 34199813]
125. UBC+UBE2N complex activates [this gene product] [SIGNOR; PMID 34199813]
126. UBC+UBE2NL complex activates [this gene product] [SIGNOR; PMID 34199813]
127. UBC+UBE2Q1 complex activates [this gene product] [SIGNOR; PMID 34199813]
128. UBC+UBE2Q2 complex activates [this gene product] [SIGNOR; PMID 34199813]
129. UBC+UBE2R2 complex activates [this gene product] [SIGNOR; PMID 34199813]
130. UBC+UBE2S complex activates [this gene product] [SIGNOR; PMID 34199813]
131. UBC+UBE2T complex activates [this gene product] [SIGNOR; PMID 34199813]
132. UBC+UBE2U complex activates [this gene product] [SIGNOR; PMID 34199813]
133. UBC+UBE2V1 complex activates [this gene product] [SIGNOR; PMID 34199813]
134. UBC+UBE2V2 complex activates [this gene product] [SIGNOR; PMID 34199813]
135. UBC+UBE2W complex activates [this gene product] [SIGNOR; PMID 34199813]
136. UBC+UBE2Z complex activates [this gene product] [SIGNOR; PMID 34199813]

Intercellular roles and location: transmembrane

Target: RNF225
Identifier: M0QZC1
Protein name: RING finger protein 225